MNXR172693: L-iditol 2-dehydrogenase

Reaction: NADH (MNXM10) + D-allo-2-Heptulose (MNXM1100090) = D-glycero-L-allo-Heptitol (MNXM1100098) + NAD(+) (MNXM8)
Not balanced or not checked.
EC numbers: 1.1.1.14 (L-iditol 2-dehydrogenase)

The same reaction in each source database:
- SABIO-RK 14886: NAD+ + D-glycero-L-allo-Heptitol = NADH + H+ + D-allo-2-Heptulose
